Reaction: H2O + L-gamma-Glutamyl hydroxamate <-> L-Glutamate + Hydroxylamine (SABIO-RK)

Escherichia coli: CTP synthase (EC 6.3.4.2). Source: Alternative substrates for wild-type and L109A E. coli CTP Synthases (PMID 15511226).
  H2O + L-gamma-Glutamyl hydroxamate => L-Glutamate + Hydroxylamine; rate law Michaelis-Menten; pH 8, 37 °C; concentration(unknown compound) 0.005 to 0.056 mg/ml, concentration(L-gamma-Glutamyl hydroxamate) 0.001 to 0.01 M, kcat/Km(L-gamma-Glutamyl hydroxamate) 3060 ± 900 M^-1 s^-1, Km(L-gamma-Glutamyl hydroxamate) 0.000324 ± 0.000101 M, kcat 0.93 ± 0.04 s^-1
  L-gamma-Glutamyl hydroxamate + H2O => Hydroxylamine + L-Glutamate